Glycine biosynthesis in Acidovorax sp. (strain JS42)

Class: Amino-acid biosynthesis

Sub-pathway: glycine from L-serine
Step 1 of 1: Serine hydroxymethyltransferase, gene glyA (Ajs_1660), UniProt A1W6H6, EC 2.1.2.1
  (6R)-5,10-methylene-5,6,7,8-tetrahydrofolate + glycine + H2O = (6S)-5,6,7,8-tetrahydrofolate + L-serine [RHEA:15481]
  Cofactors: pyridoxal 5'-phosphate
  Location: Cytoplasm
  Evidence for the pathway: by sequence model
